TRNA-queuosine biosynthesis in Pseudomonas savastanoi pv. phaseolicola (strain 1448A / Race 6) (Pseudomonas syringae pv. phaseolicola (strain 1448A / Race 6))

Class: tRNA modification

Member: S-adenosylmethionine:tRNA ribosyltransferase-isomerase, gene queA (PSPPH_1299), UniProt Q48M15, EC 2.4.99.17
  7-aminomethyl-7-carbaguanosine(34) in tRNA + S-adenosyl-L-methionine = epoxyqueuosine(34) in tRNA + adenine + L-methionine + 2 H(+) [RHEA:32155]
  Location: Cytoplasm
  Function: Transfers and isomerizes the ribose moiety from AdoMet to the 7-aminomethyl group of 7-deazaguanine (preQ1-tRNA) to give epoxyqueuosine (oQ-tRNA).
  Evidence for the pathway: by sequence model
Member: NADPH-dependent 7-cyano-7-deazaguanine reductase, gene queF (PSPPH_1862), UniProt Q48KI2, EC 1.7.1.13
  7-aminomethyl-7-carbaguanine + 2 NADP(+) = 7-cyano-7-carbaguanine + 2 NADPH + 3 H(+) [RHEA:13409]
  Location: Cytoplasm
  Evidence for the pathway: by sequence model
